# MPK-like protein 1
KEGG ortholog K19847
Symbol: MLP1, KDX1

## Pathways
MAPK signaling pathway - yeast (map04011)

## Genes in model organisms
Saccharomyces cerevisiae (budding yeast): KDX1

## References
Watanabe Y et al. Characterization of a serum response factor-like protein in Saccharomyces cerevisiae, Rlm1, which has transcriptional activity regulated by the Mpk1 (Slt2) mitogen-activated protein kinase pathway. Mol Cell Biol 17:2615-23 (1997) PMID:9111331
Kim KY et al. Yeast Mpk1 mitogen-activated protein kinase activates transcription through Swi4/Swi6 by a noncatalytic mechanism that requires upstream signal. Mol Cell Biol 28:2579-89 (2008) doi:10.1128/MCB.01795-07
